MNXR178634: TORSASP-RXN.c

Reaction: PHOSPHO-TORASP (MNXM680547) = PHOSPHO-TORS (MNXM680549)
Not balanced or not checked.
Compounds:
- PHOSPHO-TORASP (MNXM680547; seedM:cpd29521)
- PHOSPHO-TORS (MNXM680549; seedM:cpd29523)

The same reaction in each source database:
- ModelSEED rxn29015 (TORSASP-RXN.c): PHOSPHO-TORS = PHOSPHO-TORASP
